Automatic matches of the figure's words to Homo sapiens gene names (unchecked): WNT5A, WNT11, WNT3A, WNT1, BMP4, CTHRC1, ROR2, LRP6, LRP5, SMAD1, SMAD2, RHOA, CTNNB1, MMP9, DPAGT1, SOX2

Caption: The role of CTHRC1 in multi-signaling pathways. 1. TGF-β and BMP4 regulate the expression of CTHRC1. CTHRC1 can inhibit the activation of Smad in 293T cell line. 2. Canonical Wnt/β-catenin signaling pathway and noncanonical Wnt/PCP pathways regulate the expression of CTHRC1 by mutiple transcription factors. DPAGT1/canonical Wnt positive feedback loop enhances the function of regulating CTHRC1. 3. The inner interaction between CTHRC1 and Integrin β/src-Fak/ERK/P53 signaling pathways is not clear so far.
Paper: Multidimensional Roles of Collagen Triple Helix Repeat Containing 1 (CTHRC1) in Malignant Cancers. Neng Jiang, et al. J Cancer. 2016;7(15):2213-2220. PMC5166530, F2
Pathway figure: CTHRC1 in multi-signaling pathways
